2,4,5,2',5'-pentachlorobiphenyl (part 3 of 17)
Mus musculus, Comparative Toxicogenomics Database, MeSH C009828

- [2,4,5,2',5'-pentachlorobiphenyl co-treated with PCB 180] inhibits the reaction [Lipopolysaccharides results in increased expression of CCL2 mRNA] (PMID 26141388)
- [2,4,5,2',5'-pentachlorobiphenyl co-treated with PCB 180] inhibits the reaction [Lipopolysaccharides results in increased secretion of CCL2 protein] (PMID 26141388)
- [2,4,4'-trichlorobiphenyl co-treated with 2,5,2',5'-tetrachlorobiphenyl co-treated with 2,4,5,2',5'-pentachlorobiphenyl co-treated with 2,2',3',4,4',5-hexachlorobiphenyl co-treated with 2,4,5,2',4',5'-hexachlorobiphenyl co-treated with PCB 180] results in increased expression of CCL28 mRNA (PMID 25510870)
- [2,4,4'-trichlorobiphenyl co-treated with 2,5,2',5'-tetrachlorobiphenyl co-treated with 2,4,5,2',5'-pentachlorobiphenyl co-treated with 2,2',3',4,4',5-hexachlorobiphenyl co-treated with 2,4,5,2',4',5'-hexachlorobiphenyl co-treated with PCB 180] results in increased expression of CCNA1 mRNA (PMID 25510870)
- [2,4,4'-trichlorobiphenyl co-treated with 2,5,2',5'-tetrachlorobiphenyl co-treated with 2,4,5,2',5'-pentachlorobiphenyl co-treated with 2,2',3',4,4',5-hexachlorobiphenyl co-treated with 2,4,5,2',4',5'-hexachlorobiphenyl co-treated with PCB 180] results in increased expression of CCNA2 mRNA (PMID 25510870)
- [2,4,4'-trichlorobiphenyl co-treated with 2,5,2',5'-tetrachlorobiphenyl co-treated with 2,4,5,2',5'-pentachlorobiphenyl co-treated with 2,2',3',4,4',5-hexachlorobiphenyl co-treated with 2,4,5,2',4',5'-hexachlorobiphenyl co-treated with PCB 180] results in increased expression of CCNB1 mRNA (PMID 25510870)
- [2,4,4'-trichlorobiphenyl co-treated with 2,5,2',5'-tetrachlorobiphenyl co-treated with 2,4,5,2',5'-pentachlorobiphenyl co-treated with 2,2',3',4,4',5-hexachlorobiphenyl co-treated with 2,4,5,2',4',5'-hexachlorobiphenyl co-treated with PCB 180] results in increased expression of CCNB2 mRNA (PMID 25510870)
- [2,4,4'-trichlorobiphenyl co-treated with 2,5,2',5'-tetrachlorobiphenyl co-treated with 2,4,5,2',5'-pentachlorobiphenyl co-treated with 2,2',3',4,4',5-hexachlorobiphenyl co-treated with 2,4,5,2',4',5'-hexachlorobiphenyl co-treated with PCB 180] results in increased expression of CCND2 mRNA (PMID 25510870)
- [2,4,4'-trichlorobiphenyl co-treated with 2,5,2',5'-tetrachlorobiphenyl co-treated with 2,4,5,2',5'-pentachlorobiphenyl co-treated with 2,2',3',4,4',5-hexachlorobiphenyl co-treated with 2,4,5,2',4',5'-hexachlorobiphenyl co-treated with PCB 180] results in increased expression of CCNE1 mRNA (PMID 25510870)
- [2,4,4'-trichlorobiphenyl co-treated with 2,5,2',5'-tetrachlorobiphenyl co-treated with 2,4,5,2',5'-pentachlorobiphenyl co-treated with 2,2',3',4,4',5-hexachlorobiphenyl co-treated with 2,4,5,2',4',5'-hexachlorobiphenyl co-treated with PCB 180] results in increased expression of CCNF mRNA (PMID 25510870)
- [2,4,5,2',4',5'-hexachlorobiphenyl co-treated with PCB 180 co-treated with 2,4,5,2',5'-pentachlorobiphenyl] inhibits the reaction [Lipopolysaccharides results in increased expression of CD14 mRNA] (PMID 26141388)
- [2,4,5,2',5'-pentachlorobiphenyl co-treated with 2,4,5,2',4',5'-hexachlorobiphenyl] inhibits the reaction [Lipopolysaccharides results in increased expression of CD14 mRNA] (PMID 26141388)
- [2,4,5,2',5'-pentachlorobiphenyl co-treated with PCB 180] inhibits the reaction [Lipopolysaccharides results in increased expression of CD14 mRNA] (PMID 26141388)
- 2,4,5,2',5'-pentachlorobiphenyl inhibits the reaction [Lipopolysaccharides results in increased expression of CD14 mRNA] (PMID 26141388)
- [2,4,4'-trichlorobiphenyl co-treated with 2,5,2',5'-tetrachlorobiphenyl co-treated with 2,4,5,2',5'-pentachlorobiphenyl co-treated with 2,2',3',4,4',5-hexachlorobiphenyl co-treated with 2,4,5,2',4',5'-hexachlorobiphenyl co-treated with PCB 180] results in increased expression of CD1D1 mRNA (PMID 25510870)
- [2,4,4'-trichlorobiphenyl co-treated with 2,5,2',5'-tetrachlorobiphenyl co-treated with 2,4,5,2',5'-pentachlorobiphenyl co-treated with 2,2',3',4,4',5-hexachlorobiphenyl co-treated with 2,4,5,2',4',5'-hexachlorobiphenyl co-treated with PCB 180] results in increased expression of CD1D2 mRNA (PMID 25510870)
- [2,4,4'-trichlorobiphenyl co-treated with 2,5,2',5'-tetrachlorobiphenyl co-treated with 2,4,5,2',5'-pentachlorobiphenyl co-treated with 2,2',3',4,4',5-hexachlorobiphenyl co-treated with 2,4,5,2',4',5'-hexachlorobiphenyl co-treated with PCB 180] results in decreased expression of CD209C mRNA (PMID 25510870)
- [2,4,4'-trichlorobiphenyl co-treated with 2,5,2',5'-tetrachlorobiphenyl co-treated with 2,4,5,2',5'-pentachlorobiphenyl co-treated with 2,2',3',4,4',5-hexachlorobiphenyl co-treated with 2,4,5,2',4',5'-hexachlorobiphenyl co-treated with PCB 180] results in increased expression of CD276 mRNA (PMID 25510870)
- [2,4,4'-trichlorobiphenyl co-treated with 2,5,2',5'-tetrachlorobiphenyl co-treated with 2,4,5,2',5'-pentachlorobiphenyl co-treated with 2,2',3',4,4',5-hexachlorobiphenyl co-treated with 2,4,5,2',4',5'-hexachlorobiphenyl co-treated with PCB 180] results in increased expression of CD300LD mRNA (PMID 25510870)
- [2,4,4'-trichlorobiphenyl co-treated with 2,5,2',5'-tetrachlorobiphenyl co-treated with 2,4,5,2',5'-pentachlorobiphenyl co-treated with 2,2',3',4,4',5-hexachlorobiphenyl co-treated with 2,4,5,2',4',5'-hexachlorobiphenyl co-treated with PCB 180] results in decreased expression of CD320 mRNA (PMID 25510870)
- [2,4,4'-trichlorobiphenyl co-treated with 2,5,2',5'-tetrachlorobiphenyl co-treated with 2,4,5,2',5'-pentachlorobiphenyl co-treated with 2,2',3',4,4',5-hexachlorobiphenyl co-treated with 2,4,5,2',4',5'-hexachlorobiphenyl co-treated with PCB 180] results in increased expression of CD6 mRNA (PMID 25510870)
- [2,4,4'-trichlorobiphenyl co-treated with 2,5,2',5'-tetrachlorobiphenyl co-treated with 2,4,5,2',5'-pentachlorobiphenyl co-treated with 2,2',3',4,4',5-hexachlorobiphenyl co-treated with 2,4,5,2',4',5'-hexachlorobiphenyl co-treated with PCB 180] results in decreased expression of CD70 mRNA (PMID 25510870)
- [2,4,4'-trichlorobiphenyl co-treated with 2,5,2',5'-tetrachlorobiphenyl co-treated with 2,4,5,2',5'-pentachlorobiphenyl co-treated with 2,2',3',4,4',5-hexachlorobiphenyl co-treated with 2,4,5,2',4',5'-hexachlorobiphenyl co-treated with PCB 180] results in increased expression of CD80 mRNA (PMID 25510870)
- [2,4,4'-trichlorobiphenyl co-treated with 2,5,2',5'-tetrachlorobiphenyl co-treated with 2,4,5,2',5'-pentachlorobiphenyl co-treated with 2,2',3',4,4',5-hexachlorobiphenyl co-treated with 2,4,5,2',4',5'-hexachlorobiphenyl co-treated with PCB 180] results in decreased expression of CD8A mRNA (PMID 25510870)
- [2,4,4'-trichlorobiphenyl co-treated with 2,5,2',5'-tetrachlorobiphenyl co-treated with 2,4,5,2',5'-pentachlorobiphenyl co-treated with 2,2',3',4,4',5-hexachlorobiphenyl co-treated with 2,4,5,2',4',5'-hexachlorobiphenyl co-treated with PCB 180] results in increased expression of CD93 mRNA (PMID 25510870)
- [2,4,4'-trichlorobiphenyl co-treated with 2,5,2',5'-tetrachlorobiphenyl co-treated with 2,4,5,2',5'-pentachlorobiphenyl co-treated with 2,2',3',4,4',5-hexachlorobiphenyl co-treated with 2,4,5,2',4',5'-hexachlorobiphenyl co-treated with PCB 180] results in increased expression of CD96 mRNA (PMID 25510870)
- [2,4,4'-trichlorobiphenyl co-treated with 2,5,2',5'-tetrachlorobiphenyl co-treated with 2,4,5,2',5'-pentachlorobiphenyl co-treated with 2,2',3',4,4',5-hexachlorobiphenyl co-treated with 2,4,5,2',4',5'-hexachlorobiphenyl co-treated with PCB 180] results in increased expression of CDC20 mRNA (PMID 25510870)
- [2,4,4'-trichlorobiphenyl co-treated with 2,5,2',5'-tetrachlorobiphenyl co-treated with 2,4,5,2',5'-pentachlorobiphenyl co-treated with 2,2',3',4,4',5-hexachlorobiphenyl co-treated with 2,4,5,2',4',5'-hexachlorobiphenyl co-treated with PCB 180] results in increased expression of CDC25B mRNA (PMID 25510870)
- [2,4,4'-trichlorobiphenyl co-treated with 2,5,2',5'-tetrachlorobiphenyl co-treated with 2,4,5,2',5'-pentachlorobiphenyl co-treated with 2,2',3',4,4',5-hexachlorobiphenyl co-treated with 2,4,5,2',4',5'-hexachlorobiphenyl co-treated with PCB 180] results in increased expression of CDC25C mRNA (PMID 25510870)
- [2,4,4'-trichlorobiphenyl co-treated with 2,5,2',5'-tetrachlorobiphenyl co-treated with 2,4,5,2',5'-pentachlorobiphenyl co-treated with 2,2',3',4,4',5-hexachlorobiphenyl co-treated with 2,4,5,2',4',5'-hexachlorobiphenyl co-treated with PCB 180] results in decreased expression of CDC42BPA mRNA (PMID 25510870)
- [2,4,4'-trichlorobiphenyl co-treated with 2,5,2',5'-tetrachlorobiphenyl co-treated with 2,4,5,2',5'-pentachlorobiphenyl co-treated with 2,2',3',4,4',5-hexachlorobiphenyl co-treated with 2,4,5,2',4',5'-hexachlorobiphenyl co-treated with PCB 180] results in increased expression of CDC6 mRNA (PMID 25510870)
- [2,4,4'-trichlorobiphenyl co-treated with 2,5,2',5'-tetrachlorobiphenyl co-treated with 2,4,5,2',5'-pentachlorobiphenyl co-treated with 2,2',3',4,4',5-hexachlorobiphenyl co-treated with 2,4,5,2',4',5'-hexachlorobiphenyl co-treated with PCB 180] results in increased expression of CDCA2 mRNA (PMID 25510870)
- [2,4,4'-trichlorobiphenyl co-treated with 2,5,2',5'-tetrachlorobiphenyl co-treated with 2,4,5,2',5'-pentachlorobiphenyl co-treated with 2,2',3',4,4',5-hexachlorobiphenyl co-treated with 2,4,5,2',4',5'-hexachlorobiphenyl co-treated with PCB 180] results in increased expression of CDCA3 mRNA (PMID 25510870)
- [2,4,4'-trichlorobiphenyl co-treated with 2,5,2',5'-tetrachlorobiphenyl co-treated with 2,4,5,2',5'-pentachlorobiphenyl co-treated with 2,2',3',4,4',5-hexachlorobiphenyl co-treated with 2,4,5,2',4',5'-hexachlorobiphenyl co-treated with PCB 180] results in increased expression of CDCA5 mRNA (PMID 25510870)
- [2,4,4'-trichlorobiphenyl co-treated with 2,5,2',5'-tetrachlorobiphenyl co-treated with 2,4,5,2',5'-pentachlorobiphenyl co-treated with 2,2',3',4,4',5-hexachlorobiphenyl co-treated with 2,4,5,2',4',5'-hexachlorobiphenyl co-treated with PCB 180] results in increased expression of CDCA7L mRNA (PMID 25510870)
- [2,4,4'-trichlorobiphenyl co-treated with 2,5,2',5'-tetrachlorobiphenyl co-treated with 2,4,5,2',5'-pentachlorobiphenyl co-treated with 2,2',3',4,4',5-hexachlorobiphenyl co-treated with 2,4,5,2',4',5'-hexachlorobiphenyl co-treated with PCB 180] results in increased expression of CDCA8 mRNA (PMID 25510870)
- [2,4,4'-trichlorobiphenyl co-treated with 2,5,2',5'-tetrachlorobiphenyl co-treated with 2,4,5,2',5'-pentachlorobiphenyl co-treated with 2,2',3',4,4',5-hexachlorobiphenyl co-treated with 2,4,5,2',4',5'-hexachlorobiphenyl co-treated with PCB 180] results in decreased expression of CDH18 mRNA (PMID 25510870)
- [2,4,4'-trichlorobiphenyl co-treated with 2,5,2',5'-tetrachlorobiphenyl co-treated with 2,4,5,2',5'-pentachlorobiphenyl co-treated with 2,2',3',4,4',5-hexachlorobiphenyl co-treated with 2,4,5,2',4',5'-hexachlorobiphenyl co-treated with PCB 180] results in decreased expression of CDH22 mRNA (PMID 25510870)
- [2,4,4'-trichlorobiphenyl co-treated with 2,5,2',5'-tetrachlorobiphenyl co-treated with 2,4,5,2',5'-pentachlorobiphenyl co-treated with 2,2',3',4,4',5-hexachlorobiphenyl co-treated with 2,4,5,2',4',5'-hexachlorobiphenyl co-treated with PCB 180] results in decreased expression of CDH23 mRNA (PMID 25510870)
- [2,4,4'-trichlorobiphenyl co-treated with 2,5,2',5'-tetrachlorobiphenyl co-treated with 2,4,5,2',5'-pentachlorobiphenyl co-treated with 2,2',3',4,4',5-hexachlorobiphenyl co-treated with 2,4,5,2',4',5'-hexachlorobiphenyl co-treated with PCB 180] results in increased expression of CDH5 mRNA (PMID 25510870)
- [2,4,4'-trichlorobiphenyl co-treated with 2,5,2',5'-tetrachlorobiphenyl co-treated with 2,4,5,2',5'-pentachlorobiphenyl co-treated with 2,2',3',4,4',5-hexachlorobiphenyl co-treated with 2,4,5,2',4',5'-hexachlorobiphenyl co-treated with PCB 180] results in decreased expression of CDH7 mRNA (PMID 25510870)
- [2,4,4'-trichlorobiphenyl co-treated with 2,5,2',5'-tetrachlorobiphenyl co-treated with 2,4,5,2',5'-pentachlorobiphenyl co-treated with 2,2',3',4,4',5-hexachlorobiphenyl co-treated with 2,4,5,2',4',5'-hexachlorobiphenyl co-treated with PCB 180] results in decreased expression of CDH8 mRNA (PMID 25510870)
- [2,4,4'-trichlorobiphenyl co-treated with 2,5,2',5'-tetrachlorobiphenyl co-treated with 2,4,5,2',5'-pentachlorobiphenyl co-treated with 2,2',3',4,4',5-hexachlorobiphenyl co-treated with 2,4,5,2',4',5'-hexachlorobiphenyl co-treated with PCB 180] results in increased expression of CDK1 mRNA (PMID 25510870)
- [2,4,4'-trichlorobiphenyl co-treated with 2,5,2',5'-tetrachlorobiphenyl co-treated with 2,4,5,2',5'-pentachlorobiphenyl co-treated with 2,2',3',4,4',5-hexachlorobiphenyl co-treated with 2,4,5,2',4',5'-hexachlorobiphenyl co-treated with PCB 180] results in increased expression of CDK2 mRNA (PMID 25510870)
- [2,4,4'-trichlorobiphenyl co-treated with 2,5,2',5'-tetrachlorobiphenyl co-treated with 2,4,5,2',5'-pentachlorobiphenyl co-treated with 2,2',3',4,4',5-hexachlorobiphenyl co-treated with 2,4,5,2',4',5'-hexachlorobiphenyl co-treated with PCB 180] results in increased expression of CDK6 mRNA (PMID 25510870)
- [2,4,4'-trichlorobiphenyl co-treated with 2,5,2',5'-tetrachlorobiphenyl co-treated with 2,4,5,2',5'-pentachlorobiphenyl co-treated with 2,2',3',4,4',5-hexachlorobiphenyl co-treated with 2,4,5,2',4',5'-hexachlorobiphenyl co-treated with PCB 180] results in decreased expression of CDON mRNA (PMID 25510870)
- [2,4,4'-trichlorobiphenyl co-treated with 2,5,2',5'-tetrachlorobiphenyl co-treated with 2,4,5,2',5'-pentachlorobiphenyl co-treated with 2,2',3',4,4',5-hexachlorobiphenyl co-treated with 2,4,5,2',4',5'-hexachlorobiphenyl co-treated with PCB 180] results in increased expression of CDT1 mRNA (PMID 25510870)
- [2,4,4'-trichlorobiphenyl co-treated with 2,5,2',5'-tetrachlorobiphenyl co-treated with 2,4,5,2',5'-pentachlorobiphenyl co-treated with 2,2',3',4,4',5-hexachlorobiphenyl co-treated with 2,4,5,2',4',5'-hexachlorobiphenyl co-treated with PCB 180] results in decreased expression of CEACAM11 mRNA (PMID 25510870)
- [2,4,4'-trichlorobiphenyl co-treated with 2,5,2',5'-tetrachlorobiphenyl co-treated with 2,4,5,2',5'-pentachlorobiphenyl co-treated with 2,2',3',4,4',5-hexachlorobiphenyl co-treated with 2,4,5,2',4',5'-hexachlorobiphenyl co-treated with PCB 180] results in increased expression of CECR2 mRNA (PMID 25510870)
- [2,4,4'-trichlorobiphenyl co-treated with 2,5,2',5'-tetrachlorobiphenyl co-treated with 2,4,5,2',5'-pentachlorobiphenyl co-treated with 2,2',3',4,4',5-hexachlorobiphenyl co-treated with 2,4,5,2',4',5'-hexachlorobiphenyl co-treated with PCB 180] results in decreased expression of CELA1 mRNA (PMID 25510870)
- [2,4,4'-trichlorobiphenyl co-treated with 2,5,2',5'-tetrachlorobiphenyl co-treated with 2,4,5,2',5'-pentachlorobiphenyl co-treated with 2,2',3',4,4',5-hexachlorobiphenyl co-treated with 2,4,5,2',4',5'-hexachlorobiphenyl co-treated with PCB 180] results in increased expression of CELF1 mRNA (PMID 25510870)
- [2,4,4'-trichlorobiphenyl co-treated with 2,5,2',5'-tetrachlorobiphenyl co-treated with 2,4,5,2',5'-pentachlorobiphenyl co-treated with 2,2',3',4,4',5-hexachlorobiphenyl co-treated with 2,4,5,2',4',5'-hexachlorobiphenyl co-treated with PCB 180] results in increased expression of CELSR2 mRNA (PMID 25510870)
- [2,4,4'-trichlorobiphenyl co-treated with 2,5,2',5'-tetrachlorobiphenyl co-treated with 2,4,5,2',5'-pentachlorobiphenyl co-treated with 2,2',3',4,4',5-hexachlorobiphenyl co-treated with 2,4,5,2',4',5'-hexachlorobiphenyl co-treated with PCB 180] results in increased expression of CELSR3 mRNA (PMID 25510870)
- [2,4,4'-trichlorobiphenyl co-treated with 2,5,2',5'-tetrachlorobiphenyl co-treated with 2,4,5,2',5'-pentachlorobiphenyl co-treated with 2,2',3',4,4',5-hexachlorobiphenyl co-treated with 2,4,5,2',4',5'-hexachlorobiphenyl co-treated with PCB 180] results in increased expression of CEMIP mRNA (PMID 25510870)
- [2,4,4'-trichlorobiphenyl co-treated with 2,5,2',5'-tetrachlorobiphenyl co-treated with 2,4,5,2',5'-pentachlorobiphenyl co-treated with 2,2',3',4,4',5-hexachlorobiphenyl co-treated with 2,4,5,2',4',5'-hexachlorobiphenyl co-treated with PCB 180] results in increased expression of CENPE mRNA (PMID 25510870)
- [2,4,4'-trichlorobiphenyl co-treated with 2,5,2',5'-tetrachlorobiphenyl co-treated with 2,4,5,2',5'-pentachlorobiphenyl co-treated with 2,2',3',4,4',5-hexachlorobiphenyl co-treated with 2,4,5,2',4',5'-hexachlorobiphenyl co-treated with PCB 180] results in increased expression of CENPF mRNA (PMID 25510870)
- [2,4,4'-trichlorobiphenyl co-treated with 2,5,2',5'-tetrachlorobiphenyl co-treated with 2,4,5,2',5'-pentachlorobiphenyl co-treated with 2,2',3',4,4',5-hexachlorobiphenyl co-treated with 2,4,5,2',4',5'-hexachlorobiphenyl co-treated with PCB 180] results in increased expression of CENPH mRNA (PMID 25510870)
- [2,4,4'-trichlorobiphenyl co-treated with 2,5,2',5'-tetrachlorobiphenyl co-treated with 2,4,5,2',5'-pentachlorobiphenyl co-treated with 2,2',3',4,4',5-hexachlorobiphenyl co-treated with 2,4,5,2',4',5'-hexachlorobiphenyl co-treated with PCB 180] results in increased expression of CENPI mRNA (PMID 25510870)
- [2,4,4'-trichlorobiphenyl co-treated with 2,5,2',5'-tetrachlorobiphenyl co-treated with 2,4,5,2',5'-pentachlorobiphenyl co-treated with 2,2',3',4,4',5-hexachlorobiphenyl co-treated with 2,4,5,2',4',5'-hexachlorobiphenyl co-treated with PCB 180] results in increased expression of CENPK mRNA (PMID 25510870)
- [2,4,4'-trichlorobiphenyl co-treated with 2,5,2',5'-tetrachlorobiphenyl co-treated with 2,4,5,2',5'-pentachlorobiphenyl co-treated with 2,2',3',4,4',5-hexachlorobiphenyl co-treated with 2,4,5,2',4',5'-hexachlorobiphenyl co-treated with PCB 180] results in increased expression of CENPM mRNA (PMID 25510870)
- [2,4,4'-trichlorobiphenyl co-treated with 2,5,2',5'-tetrachlorobiphenyl co-treated with 2,4,5,2',5'-pentachlorobiphenyl co-treated with 2,2',3',4,4',5-hexachlorobiphenyl co-treated with 2,4,5,2',4',5'-hexachlorobiphenyl co-treated with PCB 180] results in increased expression of CENPN mRNA (PMID 25510870)
- [2,4,4'-trichlorobiphenyl co-treated with 2,5,2',5'-tetrachlorobiphenyl co-treated with 2,4,5,2',5'-pentachlorobiphenyl co-treated with 2,2',3',4,4',5-hexachlorobiphenyl co-treated with 2,4,5,2',4',5'-hexachlorobiphenyl co-treated with PCB 180] results in increased expression of CENPP mRNA (PMID 25510870)
- [2,4,4'-trichlorobiphenyl co-treated with 2,5,2',5'-tetrachlorobiphenyl co-treated with 2,4,5,2',5'-pentachlorobiphenyl co-treated with 2,2',3',4,4',5-hexachlorobiphenyl co-treated with 2,4,5,2',4',5'-hexachlorobiphenyl co-treated with PCB 180] results in decreased expression of CENPS mRNA (PMID 25510870)
- [2,4,4'-trichlorobiphenyl co-treated with 2,5,2',5'-tetrachlorobiphenyl co-treated with 2,4,5,2',5'-pentachlorobiphenyl co-treated with 2,2',3',4,4',5-hexachlorobiphenyl co-treated with 2,4,5,2',4',5'-hexachlorobiphenyl co-treated with PCB 180] results in increased expression of CENPU mRNA (PMID 25510870)
- [2,4,4'-trichlorobiphenyl co-treated with 2,5,2',5'-tetrachlorobiphenyl co-treated with 2,4,5,2',5'-pentachlorobiphenyl co-treated with 2,2',3',4,4',5-hexachlorobiphenyl co-treated with 2,4,5,2',4',5'-hexachlorobiphenyl co-treated with PCB 180] results in increased expression of CEP164 mRNA (PMID 25510870)
- [2,4,4'-trichlorobiphenyl co-treated with 2,5,2',5'-tetrachlorobiphenyl co-treated with 2,4,5,2',5'-pentachlorobiphenyl co-treated with 2,2',3',4,4',5-hexachlorobiphenyl co-treated with 2,4,5,2',4',5'-hexachlorobiphenyl co-treated with PCB 180] results in decreased expression of CEP295 mRNA (PMID 25510870)
- [2,4,4'-trichlorobiphenyl co-treated with 2,5,2',5'-tetrachlorobiphenyl co-treated with 2,4,5,2',5'-pentachlorobiphenyl co-treated with 2,2',3',4,4',5-hexachlorobiphenyl co-treated with 2,4,5,2',4',5'-hexachlorobiphenyl co-treated with PCB 180] results in increased expression of CEP55 mRNA (PMID 25510870)
- [2,4,4'-trichlorobiphenyl co-treated with 2,5,2',5'-tetrachlorobiphenyl co-treated with 2,4,5,2',5'-pentachlorobiphenyl co-treated with 2,2',3',4,4',5-hexachlorobiphenyl co-treated with 2,4,5,2',4',5'-hexachlorobiphenyl co-treated with PCB 180] results in decreased expression of CERS3 mRNA (PMID 25510870)
- [2,4,4'-trichlorobiphenyl co-treated with 2,5,2',5'-tetrachlorobiphenyl co-treated with 2,4,5,2',5'-pentachlorobiphenyl co-treated with 2,2',3',4,4',5-hexachlorobiphenyl co-treated with 2,4,5,2',4',5'-hexachlorobiphenyl co-treated with PCB 180] results in decreased expression of CES1E mRNA (PMID 25510870)
- [2,4,4'-trichlorobiphenyl co-treated with 2,5,2',5'-tetrachlorobiphenyl co-treated with 2,4,5,2',5'-pentachlorobiphenyl co-treated with 2,2',3',4,4',5-hexachlorobiphenyl co-treated with 2,4,5,2',4',5'-hexachlorobiphenyl co-treated with PCB 180] results in decreased expression of CFC1 mRNA (PMID 25510870)
- [2,4,4'-trichlorobiphenyl co-treated with 2,5,2',5'-tetrachlorobiphenyl co-treated with 2,4,5,2',5'-pentachlorobiphenyl co-treated with 2,2',3',4,4',5-hexachlorobiphenyl co-treated with 2,4,5,2',4',5'-hexachlorobiphenyl co-treated with PCB 180] results in increased expression of CHAF1A mRNA (PMID 25510870)
- [2,4,4'-trichlorobiphenyl co-treated with 2,5,2',5'-tetrachlorobiphenyl co-treated with 2,4,5,2',5'-pentachlorobiphenyl co-treated with 2,2',3',4,4',5-hexachlorobiphenyl co-treated with 2,4,5,2',4',5'-hexachlorobiphenyl co-treated with PCB 180] results in increased expression of CHAF1B mRNA (PMID 25510870)
- [2,4,4'-trichlorobiphenyl co-treated with 2,5,2',5'-tetrachlorobiphenyl co-treated with 2,4,5,2',5'-pentachlorobiphenyl co-treated with 2,2',3',4,4',5-hexachlorobiphenyl co-treated with 2,4,5,2',4',5'-hexachlorobiphenyl co-treated with PCB 180] results in decreased expression of CHN2 mRNA (PMID 25510870)
- [2,4,4'-trichlorobiphenyl co-treated with 2,5,2',5'-tetrachlorobiphenyl co-treated with 2,4,5,2',5'-pentachlorobiphenyl co-treated with 2,2',3',4,4',5-hexachlorobiphenyl co-treated with 2,4,5,2',4',5'-hexachlorobiphenyl co-treated with PCB 180] results in increased expression of CHRM1 mRNA (PMID 25510870)
- [2,4,4'-trichlorobiphenyl co-treated with 2,5,2',5'-tetrachlorobiphenyl co-treated with 2,4,5,2',5'-pentachlorobiphenyl co-treated with 2,2',3',4,4',5-hexachlorobiphenyl co-treated with 2,4,5,2',4',5'-hexachlorobiphenyl co-treated with PCB 180] results in decreased expression of CHRNA10 mRNA (PMID 25510870)
- [2,4,4'-trichlorobiphenyl co-treated with 2,5,2',5'-tetrachlorobiphenyl co-treated with 2,4,5,2',5'-pentachlorobiphenyl co-treated with 2,2',3',4,4',5-hexachlorobiphenyl co-treated with 2,4,5,2',4',5'-hexachlorobiphenyl co-treated with PCB 180] results in increased expression of CHRNA3 mRNA (PMID 25510870)
- [2,4,4'-trichlorobiphenyl co-treated with 2,5,2',5'-tetrachlorobiphenyl co-treated with 2,4,5,2',5'-pentachlorobiphenyl co-treated with 2,2',3',4,4',5-hexachlorobiphenyl co-treated with 2,4,5,2',4',5'-hexachlorobiphenyl co-treated with PCB 180] results in increased expression of CHST15 mRNA (PMID 25510870)
- [2,4,4'-trichlorobiphenyl co-treated with 2,5,2',5'-tetrachlorobiphenyl co-treated with 2,4,5,2',5'-pentachlorobiphenyl co-treated with 2,2',3',4,4',5-hexachlorobiphenyl co-treated with 2,4,5,2',4',5'-hexachlorobiphenyl co-treated with PCB 180] results in decreased expression of CHURC1 mRNA (PMID 25510870)
- [2,4,4'-trichlorobiphenyl co-treated with 2,5,2',5'-tetrachlorobiphenyl co-treated with 2,4,5,2',5'-pentachlorobiphenyl co-treated with 2,2',3',4,4',5-hexachlorobiphenyl co-treated with 2,4,5,2',4',5'-hexachlorobiphenyl co-treated with PCB 180] results in decreased expression of CILP mRNA (PMID 25510870)
- [2,4,4'-trichlorobiphenyl co-treated with 2,5,2',5'-tetrachlorobiphenyl co-treated with 2,4,5,2',5'-pentachlorobiphenyl co-treated with 2,2',3',4,4',5-hexachlorobiphenyl co-treated with 2,4,5,2',4',5'-hexachlorobiphenyl co-treated with PCB 180] results in increased expression of CISH mRNA (PMID 25510870)
- [2,4,4'-trichlorobiphenyl co-treated with 2,5,2',5'-tetrachlorobiphenyl co-treated with 2,4,5,2',5'-pentachlorobiphenyl co-treated with 2,2',3',4,4',5-hexachlorobiphenyl co-treated with 2,4,5,2',4',5'-hexachlorobiphenyl co-treated with PCB 180] results in increased expression of CKAP2 mRNA (PMID 25510870)
- [2,4,4'-trichlorobiphenyl co-treated with 2,5,2',5'-tetrachlorobiphenyl co-treated with 2,4,5,2',5'-pentachlorobiphenyl co-treated with 2,2',3',4,4',5-hexachlorobiphenyl co-treated with 2,4,5,2',4',5'-hexachlorobiphenyl co-treated with PCB 180] results in increased expression of CKAP2L mRNA (PMID 25510870)
- [2,4,4'-trichlorobiphenyl co-treated with 2,5,2',5'-tetrachlorobiphenyl co-treated with 2,4,5,2',5'-pentachlorobiphenyl co-treated with 2,2',3',4,4',5-hexachlorobiphenyl co-treated with 2,4,5,2',4',5'-hexachlorobiphenyl co-treated with PCB 180] results in increased expression of CKAP4 mRNA (PMID 25510870)
- [2,4,4'-trichlorobiphenyl co-treated with 2,5,2',5'-tetrachlorobiphenyl co-treated with 2,4,5,2',5'-pentachlorobiphenyl co-treated with 2,2',3',4,4',5-hexachlorobiphenyl co-treated with 2,4,5,2',4',5'-hexachlorobiphenyl co-treated with PCB 180] results in increased expression of CKLF mRNA (PMID 25510870)
- [2,4,4'-trichlorobiphenyl co-treated with 2,5,2',5'-tetrachlorobiphenyl co-treated with 2,4,5,2',5'-pentachlorobiphenyl co-treated with 2,2',3',4,4',5-hexachlorobiphenyl co-treated with 2,4,5,2',4',5'-hexachlorobiphenyl co-treated with PCB 180] results in increased expression of CKS2 mRNA (PMID 25510870)
- [2,4,4'-trichlorobiphenyl co-treated with 2,5,2',5'-tetrachlorobiphenyl co-treated with 2,4,5,2',5'-pentachlorobiphenyl co-treated with 2,2',3',4,4',5-hexachlorobiphenyl co-treated with 2,4,5,2',4',5'-hexachlorobiphenyl co-treated with PCB 180] results in decreased expression of CLDN2 mRNA (PMID 25510870)
- [2,4,4'-trichlorobiphenyl co-treated with 2,5,2',5'-tetrachlorobiphenyl co-treated with 2,4,5,2',5'-pentachlorobiphenyl co-treated with 2,2',3',4,4',5-hexachlorobiphenyl co-treated with 2,4,5,2',4',5'-hexachlorobiphenyl co-treated with PCB 180] results in decreased expression of CLDN4 mRNA (PMID 25510870)
- [2,4,4'-trichlorobiphenyl co-treated with 2,5,2',5'-tetrachlorobiphenyl co-treated with 2,4,5,2',5'-pentachlorobiphenyl co-treated with 2,2',3',4,4',5-hexachlorobiphenyl co-treated with 2,4,5,2',4',5'-hexachlorobiphenyl co-treated with PCB 180] results in increased expression of CLEC12B mRNA (PMID 25510870)
- [2,4,4'-trichlorobiphenyl co-treated with 2,5,2',5'-tetrachlorobiphenyl co-treated with 2,4,5,2',5'-pentachlorobiphenyl co-treated with 2,2',3',4,4',5-hexachlorobiphenyl co-treated with 2,4,5,2',4',5'-hexachlorobiphenyl co-treated with PCB 180] results in increased expression of CLEC5A mRNA (PMID 25510870)
- [2,4,4'-trichlorobiphenyl co-treated with 2,5,2',5'-tetrachlorobiphenyl co-treated with 2,4,5,2',5'-pentachlorobiphenyl co-treated with 2,2',3',4,4',5-hexachlorobiphenyl co-treated with 2,4,5,2',4',5'-hexachlorobiphenyl co-treated with PCB 180] results in increased expression of CLEC7A mRNA (PMID 25510870)
- [2,4,4'-trichlorobiphenyl co-treated with 2,5,2',5'-tetrachlorobiphenyl co-treated with 2,4,5,2',5'-pentachlorobiphenyl co-treated with 2,2',3',4,4',5-hexachlorobiphenyl co-treated with 2,4,5,2',4',5'-hexachlorobiphenyl co-treated with PCB 180] results in increased expression of CLHC1 mRNA (PMID 25510870)
- [2,4,4'-trichlorobiphenyl co-treated with 2,5,2',5'-tetrachlorobiphenyl co-treated with 2,4,5,2',5'-pentachlorobiphenyl co-treated with 2,2',3',4,4',5-hexachlorobiphenyl co-treated with 2,4,5,2',4',5'-hexachlorobiphenyl co-treated with PCB 180] results in increased expression of CLMP mRNA (PMID 25510870)
- [2,4,4'-trichlorobiphenyl co-treated with 2,5,2',5'-tetrachlorobiphenyl co-treated with 2,4,5,2',5'-pentachlorobiphenyl co-treated with 2,2',3',4,4',5-hexachlorobiphenyl co-treated with 2,4,5,2',4',5'-hexachlorobiphenyl co-treated with PCB 180] results in decreased expression of CLRN2 mRNA (PMID 25510870)
- [2,4,4'-trichlorobiphenyl co-treated with 2,5,2',5'-tetrachlorobiphenyl co-treated with 2,4,5,2',5'-pentachlorobiphenyl co-treated with 2,2',3',4,4',5-hexachlorobiphenyl co-treated with 2,4,5,2',4',5'-hexachlorobiphenyl co-treated with PCB 180] results in decreased expression of CLRN3 mRNA (PMID 25510870)
- [2,4,4'-trichlorobiphenyl co-treated with 2,5,2',5'-tetrachlorobiphenyl co-treated with 2,4,5,2',5'-pentachlorobiphenyl co-treated with 2,2',3',4,4',5-hexachlorobiphenyl co-treated with 2,4,5,2',4',5'-hexachlorobiphenyl co-treated with PCB 180] results in increased expression of CLSPN mRNA (PMID 25510870)
- [2,4,4'-trichlorobiphenyl co-treated with 2,5,2',5'-tetrachlorobiphenyl co-treated with 2,4,5,2',5'-pentachlorobiphenyl co-treated with 2,2',3',4,4',5-hexachlorobiphenyl co-treated with 2,4,5,2',4',5'-hexachlorobiphenyl co-treated with PCB 180] results in decreased expression of CMA1 mRNA (PMID 25510870)
- [2,4,4'-trichlorobiphenyl co-treated with 2,5,2',5'-tetrachlorobiphenyl co-treated with 2,4,5,2',5'-pentachlorobiphenyl co-treated with 2,2',3',4,4',5-hexachlorobiphenyl co-treated with 2,4,5,2',4',5'-hexachlorobiphenyl co-treated with PCB 180] results in decreased expression of CMPK2 mRNA (PMID 25510870)
- [2,4,4'-trichlorobiphenyl co-treated with 2,5,2',5'-tetrachlorobiphenyl co-treated with 2,4,5,2',5'-pentachlorobiphenyl co-treated with 2,2',3',4,4',5-hexachlorobiphenyl co-treated with 2,4,5,2',4',5'-hexachlorobiphenyl co-treated with PCB 180] results in decreased expression of CNNM3 mRNA (PMID 25510870)
- [2,4,4'-trichlorobiphenyl co-treated with 2,5,2',5'-tetrachlorobiphenyl co-treated with 2,4,5,2',5'-pentachlorobiphenyl co-treated with 2,2',3',4,4',5-hexachlorobiphenyl co-treated with 2,4,5,2',4',5'-hexachlorobiphenyl co-treated with PCB 180] results in increased expression of CNPY1 mRNA (PMID 25510870)
